Category: Extracellular vesicles (part 2 of 2)
Organism: Homo sapiens
Source: Vesiclepedia, vesicle

Members (7302):
- MEGF9, MELTF, MEMO1, MEP1A, MEPCE, MERTK, MESD, MEST, MET, METAP1, METAP2, METRNL, METTL1, METTL13, MEX3A, MFAP2, MFAP4, MFAP5, MFF, MFGE8, MFN1, MFSD1, MFSD10, MFSD12, MFSD14B, MFSD6, MGAM, MGAT1, MGAT5, MGLL, MGME1, MGMT, MGP, MGRN1, MGST1, MGST2, MGST3, MIA, MIA3, MICA, MICAL1, MICAL3, MICALL1, MICALL2, MICB, MICOS10, MICOS13, MICU2, MID1, MIDN
- MIEN1, MIF, MINDY1, MINK1, MINPP1, MIOS, MIPOL1, MISP, MITD1, MIX23, MKI67, MLANA, MLEC, MLF2, MLKL, MLLT11, MLPH, MMAA, MMAB, MMD, MME, MMGT1, MMP1, MMP11, MMP13, MMP14, MMP15, MMP19, MMP2, MMP25, MMP28, MMP7, MMP9, MMRN1, MMS19, MNDA, MNS1, MOB1A, MOB1B, MOB3A, MOB3C, MOB4, MOCS2, MOG, MOGS, MON1B, MON2, MORC3, MOS, MOV10
- MOXD1, MPC2, MPDU1, MPG, MPHOSPH10, MPHOSPH6, MPHOSPH9, MPI, MPO, MPP1, MPP7, MPRIP, MPST, MPV17, MPZ, MPZL1, MPZL2, MRAS, MRC1, MRC2, MRE11, MREG, MRGPRF, MRI1, MRO, MROH1, MROH2B, MRPL1, MRPL10, MRPL11, MRPL12, MRPL13, MRPL14, MRPL15, MRPL17, MRPL18, MRPL19, MRPL2, MRPL20, MRPL21, MRPL22, MRPL23, MRPL27, MRPL28, MRPL30, MRPL37, MRPL39, MRPL4, MRPL40, MRPL41
- MRPL43, MRPL44, MRPL45, MRPL46, MRPL48, MRPL49, MRPL50, MRPL53, MRPL57, MRPL58, MRPL9, MRPS11, MRPS12, MRPS14, MRPS15, MRPS16, MRPS17, MRPS18B, MRPS2, MRPS21, MRPS22, MRPS23, MRPS24, MRPS26, MRPS27, MRPS28, MRPS30, MRPS31, MRPS33, MRPS34, MRPS35, MRPS5, MRPS6, MRPS7, MRPS9, MRRF, MRTFB, MRTO4, MSH2, MSH3, MSH6, MSI2, MSLN, MSMO1, MSMP, MSN, MSRA, MST1R, MT-ATP6, MT-CO2
- MT-CYB, MT-ND1, MT-ND4, MT-ND5, MT1G, MTA1, MTA2, MTAP, MTCH2, MTDH, MTG1, MTHFD1, MTHFD1L, MTHFD2, MTHFR, MTHFS, MTIF2, MTM1, MTMR1, MTMR12, MTMR2, MTMR8, MTOR, MTPN, MTR, MTREX, MTRNR2L1, MTSS2, MTTP, MTX1, MTX2, MUC1, MUC13, MUC15, MUC16, MUC20, MUC4, MUC5AC, MUC5B, MUC6, MVB12A, MVB12B, MVD, MVK, MVP, MX1, MX2, MXRA5, MXRA7, MXRA8
- MYADM, MYBBP1A, MYCBP, MYCBP2, MYDGF, MYG1, MYH1, MYH10, MYH11, MYH14, MYH2, MYH3, MYH4, MYH6, MYH7, MYH7B, MYH8, MYH9, MYL1, MYL10, MYL12A, MYL12B, MYL2, MYL3, MYL4, MYL6, MYL6B, MYL9, MYLK, MYLK4, MYO10, MYO15A, MYO15B, MYO18A, MYO1A, MYO1B, MYO1C, MYO1D, MYO1E, MYO1F, MYO1G, MYO5A, MYO5B, MYO5C, MYO6, MYO7A, MYO7B, MYO9B, MYOCD, MYOF
- MYOM1, MYORG, MYOZ2, MYZAP, MZB1, MZT2A, NAA10, NAA15, NAA16, NAA20, NAA25, NAA35, NAA38, NAA40, NAA50, NAA60, NAAA, NAALADL1, NACA, NADK, NADK2, NADSYN1, NAE1, NAGA, NAGK, NAGLU, NALF2, NAMPT, NANP, NANS, NAP1L1, NAP1L4, NAPA, NAPEPLD, NAPG, NAPRT, NAPSA, NARS1, NASP, NAT1, NAT10, NAT2, NAXD, NAXE, NBEA, NBEAL2, NBPF11, NBPF3, NBR1, NCALD
- NCAM1, NCAM2, NCAN, NCAPD2, NCAPD3, NCAPG, NCAPH, NCBP1, NCBP2, NCCRP1, NCDN, NCEH1, NCF1, NCF2, NCK1, NCK2, NCKAP1, NCKAP1L, NCKAP5, NCL, NCLN, NCOA4, NCOA5, NCOA6, NCR3LG1, NCS1, NCSTN, NDE1, NDEL1, NDFIP1, NDFIP2, NDNF, NDRG1, NDRG2, NDRG3, NDRG4, NDUFA10, NDUFA11, NDUFA12, NDUFA13, NDUFA2, NDUFA4, NDUFA5, NDUFA6, NDUFA7, NDUFA8, NDUFA9, NDUFAB1, NDUFAF2, NDUFAF3
- NDUFAF4, NDUFB1, NDUFB10, NDUFB11, NDUFB3, NDUFB4, NDUFB5, NDUFB6, NDUFB7, NDUFB8, NDUFB9, NDUFC1, NDUFC2, NDUFS1, NDUFS2, NDUFS3, NDUFS4, NDUFS5, NDUFS6, NDUFS7, NDUFS8, NDUFV1, NDUFV2, NDUFV3, NEB, NEBL, NECAP2, NECTIN1, NECTIN2, NECTIN3, NECTIN4, NEDD1, NEDD4, NEDD4L, NEDD8, NEDD9, NEFH, NEFL, NEFM, NEGR1, NEK5, NEK6, NEK7, NEK9, NELFB, NELFCD, NELL1, NELL2, NEMF, NENF
- NEO1, NES, NEU1, NEU3, NEXN, NF1, NF2, NFIX, NFKB1, NFKB2, NFYC, NGDN, NGFR, NGLY1, NGRN, NHERF1, NHERF2, NHLRC2, NHLRC3, NHP2, NHSL1, NHSL2, NHSL3, NIBAN1, NIBAN2, NID1, NID2, NIF3L1, NIFK, NIN, NINJ1, NINJ2, NINL, NIP7, NIPAL4, NIPSNAP1, NIPSNAP2, NIPSNAP3A, NIT1, NIT2, NKD1, NKIRAS2, NKRF, NLE1, NLGN1, NLGN2, NLGN4X, NLN, NLRC4, NLRP1
- NLRP2, NLRP3, NLRX1, NMD3, NME1, NME2, NME2P1, NME3, NME4, NMES1, NMRAL1, NMT1, NMT2, NMU, NNMT, NNT, NOB1, NOC2L, NOC3L, NOC4L, NOCT, NOD1, NOL11, NOL3, NOL6, NOLC1, NOM1, NOMO1, NOMO2, NOMO3, NONO, NOP10, NOP16, NOP2, NOP56, NOP58, NOS1AP, NOSIP, NOSTRIN, NOTCH1, NOTCH2, NOTCH3, NOTUM, NPC1, NPC2, NPDC1, NPEPL1, NPEPPS, NPHP4, NPHS2
- NPLOC4, NPM1, NPM3, NPNT, NPR1, NPR2, NPR3, NPRL3, NPTN, NPTX1, NPTX2, NPW, NPY1R, NQO1, NQO2, NR2C2AP, NR3C1, NRAC, NRAS, NRBF2, NRBP1, NRCAM, NRDC, NRF1, NRG1, NRIP3, NRN1, NRP1, NRP2, NRSN2, NSDHL, NSF, NSFL1C, NSMCE1, NSMCE2, NSUN2, NSUN5, NSUN6, NT5C, NT5C2, NT5C3A, NT5DC1, NT5DC3, NT5E, NTM, NTMT1, NTN1, NTN4, NTPCR, NTS
- NTSR1, NUAK2, NUBP1, NUBP2, NUCB1, NUCB2, NUDC, NUDCD1, NUDCD2, NUDT1, NUDT11, NUDT12, NUDT15, NUDT16, NUDT16L1, NUDT2, NUDT21, NUDT3, NUDT4, NUDT5, NUDT9, NUMA1, NUMB, NUP107, NUP133, NUP153, NUP155, NUP160, NUP188, NUP205, NUP210, NUP210L, NUP214, NUP35, NUP37, NUP43, NUP50, NUP54, NUP62, NUP85, NUP88, NUP93, NUP98, NUTF2, NXF1, NXN, OAF, OARD1, OAS1, OAS2
- OAS3, OASL, OAT, OBSCN, OBSL1, OCA2, OCC1, OCIAD1, OCIAD2, OCLN, OCRL, ODC1, ODF2L, ODR4, OFD1, OGA, OGDH, OGFOD1, OGFR, OGFRL1, OGN, OGT, OLA1, OLAH, OLFM1, OLFM2, OLFM4, OLFML2A, OLFML2B, OLFML3, OLR1, OPA1, OPA3, OPLAH, OPTN, OR10A5, OR10T2, OR2K2, OR2T6, OR3A3, OR4A16, OR51F2, OR52B4, OR5AC2, OR5B3, OR5P3, OR5V1, OR6C74, ORAI1, ORM1
- ORM2, ORMDL1, ORMDL3, OSBP, OSBP2, OSBPL11, OSBPL2, OSBPL3, OSBPL8, OSBPL9, OSCP1, OSGEP, OSM, OSMR, OSTC, OSTF1, OSTM1, OTC, OTOF, OTUB1, OTUB2, OTUD5, OTUD6B, OTUD7B, OTULIN, OVCA2, OXCT1, OXNAD1, OXR1, OXSR1, OXTR, P2RX4, P2RX7, P2RY11, P2RY2, P2RY4, P2RY6, P2RY8, P3H1, P3H2, P4HA1, P4HA2, P4HB, PA2G4, PAAF1, PABPC1, PABPC1L, PABPC3, PABPC4, PABPC5
- PABPN1, PACC1, PACS1, PACS2, PACSIN1, PACSIN2, PACSIN3, PADI2, PADI3, PAF1, PAFAH1B1, PAFAH1B2, PAFAH1B3, PAFAH2, PAG1, PAGE5, PAH, PAICS, PAIP1, PAK1, PAK2, PAK3, PAK4, PAK6, PALD1, PALLD, PALM, PALS1, PALS2, PAM, PAM16, PAN2, PAN3, PANK4, PANX1, PAPLN, PAPOLB, PAPPA, PAPSS1, PAPSS2, PARD3, PARD3B, PARD6B, PARK7, PARP1, PARP12, PARP14, PARP4, PARP9, PARVA
- PARVB, PARVG, PATJ, PATL1, PAWR, PAXX, PBDC1, PBK, PBLD, PBOV1, PBX4, PBXIP1, PC, PCBD1, PCBD2, PCBP1, PCBP2, PCBP3, PCDH1, PCDH10, PCDH12, PCDH15, PCDH18, PCDH7, PCDHB16, PCDHB3, PCDHB7, PCDHGB4, PCDHGB5, PCDHGC3, PCID2, PCK1, PCK2, PCLO, PCM1, PCMT1, PCMTD2, PCNA, PCNP, PCNT, PCNX3, PCOLCE, PCOLCE2, PCSK1, PCSK1N, PCSK2, PCSK5, PCSK6, PCSK9, PCTP
- PCYOX1, PCYOX1L, PCYT2, PDAP1, PDCD10, PDCD1LG2, PDCD2L, PDCD4, PDCD5, PDCD6, PDCD6IP, PDCD7, PDCL3, PDE12, PDE1A, PDE1B, PDE1C, PDE3B, PDE5A, PDE6A, PDE6C, PDE6D, PDE8A, PDE8B, PDF, PDGFC, PDGFD, PDGFRA, PDGFRB, PDGFRL, PDHA1, PDHB, PDHX, PDIA3, PDIA4, PDIA5, PDIA6, PDK3, PDLIM1, PDLIM2, PDLIM4, PDLIM5, PDLIM7, PDP1, PDPK1, PDPR, PDRG1, PDS5A, PDS5B, PDXK
- PDZD11, PDZD2, PDZK1, PDZK1IP1, PEA15, PEBP1, PECAM1, PEDS1, PEF1, PEG10, PELI1, PELI2, PELO, PELP1, PEPD, PES1, PEX11B, PEX14, PEX16, PFAS, PFDN1, PFDN2, PFDN4, PFDN5, PFDN6, PFKFB2, PFKFB3, PFKL, PFKM, PFKP, PFN1, PFN2, PGAM1, PGAM2, PGAM4, PGAM5, PGAP6, PGBD5, PGD, PGK1, PGK2, PGLS, PGLYRP3, PGM1, PGM2, PGM2L1, PGM3, PGM5, PGP, PGPEP1
- PGRMC1, PGRMC2, PHACTR4, PHB1, PHB2, PHF10, PHF14, PHF5A, PHF6, PHGDH, PHKA1, PHKB, PHKG2, PHLDA1, PHLDA2, PHLDA3, PHLDB1, PHLDB3, PHPT1, PHYHD1, PHYHIPL, PI15, PI4K2A, PI4KA, PIAS3, PICALM, PIEZO1, PIGK, PIGP, PIGR, PIGS, PIGU, PIK3AP1, PIK3C2A, PIK3CG, PIK3R1, PIK3R2, PIK3R3, PIK3R4, PIN1, PIN4, PIP, PIP4K2A, PIP4K2B, PIP4K2C, PIP4P1, PIP4P2, PIP5K1A, PIP5K1B, PIP5K1C
- PIPOX, PIPSL, PIR, PITHD1, PITPNA, PITPNB, PITPNM3, PITRM1, PIWIL2, PKD1L1, PKD2, PKD2L2, PKHD1, PKLR, PKM, PKN1, PKN2, PKN3, PKP1, PKP2, PKP3, PKP4, PLA1A, PLA2G2A, PLA2G2D, PLA2G3, PLA2G4A, PLAA, PLAAT3, PLAC8, PLAT, PLAU, PLAUR, PLBD1, PLBD2, PLCB1, PLCB3, PLCB4, PLCD1, PLCD3, PLCG1, PLCG2, PLCH1, PLCL1, PLD1, PLD2, PLD3, PLD5, PLEC, PLEK
- PLEK2, PLEKHA4, PLEKHA5, PLEKHB2, PLEKHF1, PLEKHF2, PLEKHG2, PLEKHG4, PLEKHN1, PLEKHO2, PLEKHS1, PLG, PLGRKT, PLIN2, PLIN3, PLK1, PLK2, PLLP, PLOD1, PLOD2, PLOD3, PLP1, PLP2, PLPBP, PLPP1, PLPP2, PLPP3, PLRG1, PLS1, PLS3, PLSCR1, PLSCR3, PLSCR4, PLTP, PLXNA1, PLXNA2, PLXNA3, PLXNA4, PLXNB1, PLXNB2, PLXNB3, PLXNC1, PLXND1, PM20D2, PMEL, PML, PMM2, PMPCA, PMPCB, PMVK
- PNMA2, PNN, PNO1, PNP, PNPLA2, PNPLA7, PNPO, PNPT1, PNRC1, PODN, PODXL, PODXL2, POF1B, POFUT1, POGLUT1, POGLUT3, POLD1, POLD2, POLDIP2, POLE, POLE3, POLE4, POLK, POLR1A, POLR1B, POLR1C, POLR1D, POLR2A, POLR2B, POLR2C, POLR2E, POLR2G, POLR2H, POLR2I, POLR2J, POLR2L, POLR3A, POLR3B, POLR3C, POLR3H, POMP, PON1, PON2, POP1, POP7, POR, PORCN, POSTN, POTEE, POTEF
- POTEI, POTEJ, PPA1, PPA2, PPAN, PPARD, PPARG, PPAT, PPCS, PPEF1, PPFIA1, PPFIBP1, PPFIBP2, PPIA, PPIAL4A, PPIAL4C, PPIAL4G, PPIB, PPIC, PPID, PPIE, PPIF, PPIH, PPIL1, PPIL2, PPIL3, PPIL4, PPIP5K1, PPL, PPM1A, PPM1B, PPM1F, PPM1G, PPME1, PPOX, PPP1CA, PPP1CB, PPP1CC, PPP1R12A, PPP1R12C, PPP1R13L, PPP1R14A, PPP1R14B, PPP1R16A, PPP1R16B, PPP1R18, PPP1R1B, PPP1R21, PPP1R2B, PPP1R7
- PPP1R8, PPP2CA, PPP2CB, PPP2R1A, PPP2R1B, PPP2R2A, PPP2R2D, PPP2R5A, PPP2R5C, PPP2R5D, PPP2R5E, PPP3CA, PPP3CB, PPP3CC, PPP3R1, PPP4C, PPP4R2, PPP4R4, PPP5C, PPP6C, PPP6R1, PPP6R3, PPRC1, PPT1, PRADC1, PRAF2, PRB1, PRC1, PRCP, PRDX1, PRDX2, PRDX3, PRDX4, PRDX5, PRDX6, PREB, PRELP, PREP, PREX1, PREX2, PRF1, PRG2, PRG4, PRICKLE2, PRIM1, PRIM2, PRKAA1, PRKAA2, PRKAB1, PRKACA
- PRKACB, PRKACG, PRKAG1, PRKAR1A, PRKAR1B, PRKAR2A, PRKAR2B, PRKCA, PRKCB, PRKCD, PRKCI, PRKCSH, PRKCZ, PRKD3, PRKDC, PRKG1, PRKRA, PRMT1, PRMT3, PRMT5, PRNP, PROCR, PROM1, PROM2, PROS1, PROSER2, PRPF18, PRPF19, PRPF3, PRPF31, PRPF38A, PRPF4, PRPF40A, PRPF6, PRPF8, PRPH, PRPS1, PRPS1L1, PRPS2, PRPSAP1, PRPSAP2, PRR12, PRR15L, PRR4, PRR7, PRRC1, PRRC2A, PRSS1, PRSS2, PRSS21
- PRSS23, PRSS3, PRSS35, PRSS55, PRSS8, PRTFDC1, PRTN3, PRUNE2, PRX, PRXL2A, PRXL2B, PSAP, PSAT1, PSCA, PSD, PSD3, PSEN1, PSENEN, PSG8, PSG9, PSIP1, PSMA1, PSMA2, PSMA3, PSMA4, PSMA5, PSMA6, PSMA7, PSMA8, PSMB1, PSMB10, PSMB2, PSMB3, PSMB4, PSMB5, PSMB6, PSMB7, PSMB8, PSMB9, PSMC1, PSMC2, PSMC3, PSMC4, PSMC5, PSMC6, PSMD1, PSMD10, PSMD11, PSMD12, PSMD13
- PSMD14, PSMD2, PSMD3, PSMD4, PSMD5, PSMD6, PSMD7, PSMD8, PSMD9, PSME1, PSME2, PSME3, PSME4, PSMF1, PSMG1, PSMG2, PSMG3, PSMG4, PSPC1, PSPH, PSRC1, PSTPIP2, PTBP1, PTBP3, PTCD1, PTCD3, PTCH1, PTCH2, PTDSS1, PTER, PTGDR2, PTGDS, PTGER4, PTGES, PTGES2, PTGES3, PTGFRN, PTGIS, PTGR1, PTGR2, PTGS1, PTGS2, PTHLH, PTK2, PTK7, PTMA, PTMS, PTN, PTP4A1, PTP4A2
- PTPA, PTPMT1, PTPN1, PTPN11, PTPN12, PTPN13, PTPN14, PTPN2, PTPN23, PTPN6, PTPN9, PTPRA, PTPRB, PTPRC, PTPRD, PTPRE, PTPRF, PTPRG, PTPRH, PTPRJ, PTPRK, PTPRM, PTPRO, PTPRS, PTPRU, PTPRZ1, PTRH2, PTRHD1, PTS, PTTG1IP, PTX3, PUDP, PUF60, PUM1, PUM3, PURA, PURB, PUS1, PUS3, PUS7, PUS7L, PVALB, PVR, PWP2, PXDN, PXDNL, PXK, PXN, PYCARD, PYCR1
- PYCR2, PYCR3, PYGB, PYGL, PYGM, PYM1, PZP, QARS1, QDPR, QNG1, QPCT, QPRT, QSOX1, QSOX2, QTRT1, QTRT2, RAB10, RAB11A, RAB11B, RAB11FIP1, RAB11FIP2, RAB11FIP5, RAB12, RAB13, RAB14, RAB15, RAB17, RAB18, RAB19, RAB1A, RAB1B, RAB20, RAB21, RAB22A, RAB23, RAB24, RAB25, RAB27A, RAB27B, RAB29, RAB2A, RAB2B, RAB31, RAB32, RAB33B, RAB34, RAB35, RAB36, RAB38, RAB39A
- RAB39B, RAB3A, RAB3B, RAB3C, RAB3D, RAB3GAP1, RAB3GAP2, RAB43, RAB4A, RAB4B, RAB5A, RAB5B, RAB5C, RAB6A, RAB6B, RAB6C, RAB6D, RAB7A, RAB7B, RAB8A, RAB8B, RAB9A, RABAC1, RABEP1, RABGAP1, RABGAP1L, RABGEF1, RABGGTA, RABGGTB, RABIF, RABL6, RAC1, RAC2, RAC3, RACGAP1, RACK1, RAD17, RAD21, RAD23A, RAD23B, RAD50, RAD54B, RADIL, RAE1, RAF1, RAI1, RAI14, RALA, RALB, RALGAPA2
- RALGPS1, RALGPS2, RALY, RALYL, RAN, RANBP1, RANBP10, RANBP2, RANBP6, RANBP9, RANGAP1, RANGRF, RAP1A, RAP1B, RAP1GDS1, RAP2A, RAP2B, RAP2C, RAPGEF2, RAPGEF3, RAPH1, RARRES1, RARRES2, RARS1, RASA1, RASA2, RASA3, RASAL1, RASAL3, RASGRP1, RASL10B, RASSF2, RASSF6, RB1, RB1CC1, RBBP4, RBBP7, RBBP9, RBIS, RBL1, RBL2, RBM10, RBM12B, RBM15, RBM20, RBM25, RBM26, RBM27, RBM28, RBM3
- RBM39, RBM4, RBM42, RBM45, RBM8A, RBMX, RBMXL2, RBP1, RBP4, RBX1, RCC1, RCC2, RCL1, RCN1, RCN2, RCN3, RCOR1, RCOR3, RDH10, RDH11, RDH13, RDH14, RDX, RECK, RECQL, REEP5, REEP6, REG4, RELA, RELCH, RELL1, RELN, RELT, RENBP, REP15, REPIN1, REPS1, REPS2, RER1, REST, RETN, RETREG3, RETSAT, REXO1, REXO2, REXO4, RFC1, RFC2, RFC3, RFC4
- RFC5, RFTN1, RFTN2, RFX4, RGN, RGS10, RGS17, RGS19, RGS20, RGS4, RGS7, RHAG, RHBDD2, RHBDF1, RHBDF2, RHCG, RHEB, RHOA, RHOB, RHOBTB3, RHOC, RHOD, RHOF, RHOG, RHOH, RHOJ, RHOQ, RHOT2, RHOV, RHOXF2, RHPN2, RIC8A, RICTOR, RIDA, RIF1, RIGI, RIMOC1, RIN1, RIOK1, RIOK2, RIOX2, RIPOR1, RIT1, RLBP1, RMC1, RMDN1, RMDN3, RMI2, RMND1, RNASE11
- RNASE4, RNASEH2A, RNASEH2B, RNASEH2C, RNASET2, RND3, RNF11, RNF114, RNF115, RNF128, RNF13, RNF130, RNF149, RNF17, RNF20, RNF213, RNF40, RNF43, RNF7, RNFT2, RNH1, RNMT, RNPEP, RNPS1, RO60, ROBO1, ROBO2, ROCK1, ROCK2, ROMO1, ROPN1B, ROR1, ROR2, ROS1, RP2, RPA1, RPA2, RPA3, RPAP1, RPE, RPF2, RPGRIP1, RPGRIP1L, RPIA, RPL10, RPL10A, RPL10L, RPL11, RPL12, RPL13
- RPL13A, RPL14, RPL15, RPL17, RPL18, RPL18A, RPL19, RPL21, RPL22, RPL22L1, RPL23, RPL23A, RPL24, RPL26, RPL26L1, RPL27, RPL27A, RPL28, RPL29, RPL3, RPL30, RPL31, RPL32, RPL34, RPL35, RPL35A, RPL36, RPL36A, RPL36AL, RPL37, RPL37A, RPL38, RPL3L, RPL4, RPL5, RPL6, RPL7, RPL7A, RPL7L1, RPL8, RPL9P8, RPLP0, RPLP0P6, RPLP1, RPLP2, RPN1, RPN2, RPP14, RPP30, RPRD1B
- RPS10, RPS11, RPS12, RPS13, RPS14, RPS15, RPS15A, RPS16, RPS17, RPS18, RPS19, RPS19BP1, RPS2, RPS20, RPS21, RPS23, RPS24, RPS25, RPS26, RPS27, RPS27A, RPS27L, RPS28, RPS29, RPS3, RPS3A, RPS4X, RPS4Y1, RPS4Y2, RPS5, RPS6, RPS6KA1, RPS6KA2, RPS6KA3, RPS6KA5, RPS6KA6, RPS6KB1, RPS7, RPS8, RPS9, RPSA, RPTOR, RRAD, RRAGA, RRAGC, RRAS, RRAS2, RRBP1, RRM1, RRM2
- RRM2B, RRN3, RRP1, RRP12, RRP15, RRP1B, RRP8, RRP9, RRS1, RSF1, RSL1D1, RSL24D1, RSPH10B, RSPH10B2, RSPH6A, RSPRY1, RSU1, RTCA, RTCB, RTF2, RTKN, RTL8C, RTL9, RTN1, RTN2, RTN3, RTN4, RTN4RL2, RTRAF, RTTN, RUFY1, RUFY3, RUNX1, RUSC1, RUVBL1, RUVBL2, RYR2, S100A1, S100A10, S100A11, S100A12, S100A13, S100A14, S100A16, S100A2, S100A4, S100A6, S100A7, S100A8, S100A9
- S100B, S100P, S1PR1, S1PR2, S1PR4, SAA1, SAA2, SAA4, SAAL1, SAC3D1, SACM1L, SAE1, SAFB2, SALL1, SAMD4B, SAMD5, SAMD9, SAMD9L, SAMHD1, SAMM50, SAP18, SAR1A, SAR1B, SARG, SARNP, SARS1, SARS2, SART3, SASH3, SBDS, SBF1, SBF2, SBNO1, SBSN, SBSPON, SCAF4, SCAF8, SCAI, SCAMP1, SCAMP2, SCAMP3, SCAMP4, SCARB1, SCARB2, SCCPDH, SCD, SCEL, SCFD1, SCG2, SCG5
- SCGB1D2, SCGB2A2, SCGN, SCIN, SCLY, SCN9A, SCO1, SCP2, SCPEP1, SCRIB, SCRN1, SCRN2, SCYL1, SCYL2, SCYL3, SDC1, SDC2, SDC3, SDC4, SDCBP, SDCBP2, SDF2, SDF2L1, SDF4, SDHA, SDHAF2, SDHB, SDHC, SDK1, SDSL, SEC11A, SEC13, SEC14L1, SEC14L2, SEC16A, SEC22A, SEC22B, SEC23A, SEC23B, SEC23IP, SEC24A, SEC24B, SEC24C, SEC24D, SEC31A, SEC61A1, SEC61B, SEC61G, SEC63, SECTM1
- SEH1L, SEL1L, SELENBP1, SELENOF, SELENOI, SELENOO, SELENOP, SELP, SELPLG, SEMA3A, SEMA3B, SEMA3C, SEMA3D, SEMA3F, SEMA4A, SEMA4C, SEMA4D, SEMA5A, SEMA7A, SEMG1, SEMG2, SENP8, SEPHS1, SEPSECS, SEPTIN1, SEPTIN10, SEPTIN11, SEPTIN2, SEPTIN4, SEPTIN6, SEPTIN7, SEPTIN8, SEPTIN9, SERAC1, SERBP1, SERINC1, SERINC2, SERINC3, SERINC5, SERPINA1, SERPINA10, SERPINA3, SERPINA4, SERPINA5, SERPINA6, SERPINA7, SERPINB1, SERPINB12, SERPINB13, SERPINB2
- SERPINB3, SERPINB4, SERPINB5, SERPINB6, SERPINB8, SERPINB9, SERPINC1, SERPIND1, SERPINE1, SERPINE2, SERPINF1, SERPINF2, SERPING1, SERPINH1, SESTD1, SET, SETBP1, SETD2, SETSIP, SETX, SF1, SF3A1, SF3A2, SF3A3, SF3B1, SF3B2, SF3B3, SF3B4, SF3B5, SF3B6, SFN, SFPQ, SFRP1, SFRP4, SFT2D1, SFT2D2, SFTPB, SFXN1, SFXN2, SFXN3, SGCA, SGCB, SGCD, SGCE, SGPL1, SGSH, SGTA, SGTB, SH2D1A, SH2D2A
- SH2D4A, SH3BGRL, SH3BGRL2, SH3BGRL3, SH3BP1, SH3BP4, SH3GL1, SH3GL2, SH3GL3, SH3GLB1, SH3GLB2, SH3KBP1, SHANK1, SHANK2, SHB, SHBG, SHC1, SHCBP1, SHISA2, SHISA3, SHISA4, SHLD2, SHMT1, SHMT2, SHOC2, SHPK, SHPRH, SHROOM2, SHROOM3, SHTN1, SI, SIAE, SIAH1, SIGIRR, SIGLEC1, SIGLEC7, SIGLEC9, SIGMAR1, SIL1, SIM2, SIN3A, SIPA1, SIPA1L3, SIRPA, SIRPB1, SIRT2, SIRT5, SIT1, SKIC2, SKIC3
- SKIC8, SKIL, SKP1, SLA2, SLC11A2, SLC12A1, SLC12A2, SLC12A3, SLC12A4, SLC12A5, SLC12A6, SLC12A7, SLC12A9, SLC13A2, SLC15A1, SLC15A2, SLC15A4, SLC15A5, SLC16A1, SLC16A10, SLC16A13, SLC16A2, SLC16A3, SLC16A4, SLC16A6, SLC16A7, SLC17A5, SLC18A2, SLC19A1, SLC19A2, SLC1A1, SLC1A2, SLC1A3, SLC1A4, SLC1A5, SLC1A6, SLC20A1, SLC20A2, SLC22A13, SLC22A23, SLC22A5, SLC22A8, SLC23A2, SLC25A1, SLC25A10, SLC25A11, SLC25A12, SLC25A13, SLC25A22, SLC25A24
- SLC25A3, SLC25A31, SLC25A37, SLC25A4, SLC25A40, SLC25A5, SLC25A6, SLC26A2, SLC26A4, SLC26A6, SLC26A9, SLC27A3, SLC27A4, SLC28A3, SLC29A1, SLC29A2, SLC2A1, SLC2A12, SLC2A14, SLC2A3, SLC2A5, SLC2A6, SLC2A9, SLC30A1, SLC30A7, SLC31A1, SLC33A1, SLC34A2, SLC34A3, SLC35B2, SLC35E1, SLC35F2, SLC35F3, SLC35F5, SLC35F6, SLC37A2, SLC38A1, SLC38A2, SLC38A3, SLC38A4, SLC38A5, SLC38A9, SLC39A1, SLC39A10, SLC39A11, SLC39A14, SLC39A3, SLC39A4, SLC39A6, SLC39A7
- SLC39A8, SLC3A1, SLC3A2, SLC41A1, SLC43A1, SLC43A2, SLC43A3, SLC44A1, SLC44A2, SLC44A4, SLC45A2, SLC46A1, SLC46A3, SLC47A1, SLC49A4, SLC4A1, SLC4A10, SLC4A11, SLC4A1AP, SLC4A2, SLC4A7, SLC4A8, SLC52A2, SLC52A3, SLC5A1, SLC5A2, SLC5A3, SLC5A5, SLC5A6, SLC67A1, SLC6A14, SLC6A19, SLC6A6, SLC6A8, SLC6A9, SLC7A1, SLC7A11, SLC7A2, SLC7A3, SLC7A4, SLC7A5, SLC7A6, SLC8A1, SLC9A1, SLC9A6, SLCO2B1, SLCO3A1, SLCO4A1, SLCO4C1, SLFN12
- SLFN13, SLFN5, SLIRP, SLIT1, SLIT2, SLIT3, SLITRK4, SLITRK6, SLK, SLMAP, SLPI, SLTM, SMAD1, SMAD2, SMAD3, SMAD5, SMAD9, SMAGP, SMAP, SMAP1, SMARCA1, SMARCA2, SMARCA4, SMARCA5, SMARCAD1, SMARCB1, SMARCC1, SMARCC2, SMARCD1, SMARCD2, SMARCD3, SMARCE1, SMC1A, SMC1B, SMC2, SMC3, SMC4, SMCHD1, SMG1, SMG8, SMG9, SMIM10, SMIM2, SMIM24, SMIM5, SMN1, SMO, SMOC1, SMOC2, SMPD4
- SMPDL3B, SMR3B, SMS, SMU1, SMYD3, SMYD5, SNAP23, SNAP25, SNAP29, SNAP91, SNAPIN, SNCA, SNCG, SND1, SNED1, SNF8, SNRNP200, SNRNP40, SNRNP70, SNRPA, SNRPA1, SNRPB, SNRPB2, SNRPC, SNRPD1, SNRPD2, SNRPD3, SNRPE, SNRPF, SNRPG, SNRPN, SNTB1, SNTB2, SNU13, SNUPN, SNW1, SNX1, SNX12, SNX17, SNX18, SNX2, SNX24, SNX27, SNX3, SNX33, SNX4, SNX5, SNX6, SNX8, SNX9
- SOAT1, SOD1, SOD2, SOD3, SON, SORBS1, SORBS2, SORCS2, SORD, SORL1, SORT1, SOST, SOSTDC1, SOWAHC, SOX6, SP100, SPA17, SPAG16, SPAG9, SPANXB1, SPANXC, SPARC, SPARCL1, SPART, SPAST, SPATS2L, SPC24, SPC25, SPCS1, SPCS2, SPCS3, SPEF2, SPG11, SPG21, SPIN3, SPIN4, SPINT1, SPINT2, SPIRE2, SPMAP2L, SPMIP10, SPN, SPNS1, SPNS2, SPO11, SPOCK1, SPOCK2, SPON1, SPON2, SPP1
- SPP2, SPPL2A, SPR, SPRED1, SPRR1A, SPRR1B, SPRR2E, SPRR3, SPRTN, SPRY2, SPRY4, SPRYD4, SPRYD7, SPTA1, SPTAN1, SPTB, SPTBN1, SPTBN2, SPTBN4, SPTLC1, SPTLC2, SQOR, SQSTM1, SRA1, SRC, SRCIN1, SREBF1, SREK1, SRFBP1, SRGAP1, SRGAP2, SRGN, SRI, SRM, SRP14, SRP19, SRP54, SRP68, SRP72, SRP9, SRPK1, SRPRA, SRPRB, SRPX, SRPX2, SRR, SRRM1, SRRM2, SRRM5, SRRT
- SRSF1, SRSF10, SRSF11, SRSF2, SRSF3, SRSF4, SRSF5, SRSF6, SRSF7, SRSF8, SRSF9, SRXN1, SSB, SSBP1, SSC5D, SSH2, SSH3, SSR1, SSR3, SSR4, SSRP1, SSX2, ST13, ST14, ST3GAL1, ST3GAL4, ST6GAL1, STAC3, STAG2, STAM, STAM2, STAMBP, STAMBPL1, STAR, STARD10, STARD3, STARD3NL, STARD5, STARD7, STAT1, STAT2, STAT3, STAT5A, STAT5B, STATH, STAU1, STC1, STC2, STEAP1, STEAP2
- STEAP3, STEAP4, STIM1, STIM2, STING1, STIP1, STK10, STK11, STK11IP, STK16, STK24, STK25, STK26, STK3, STK38, STK38L, STK39, STK4, STK40, STMN1, STMN2, STMP1, STOM, STOML2, STOML3, STON1, STON2, STRA6, STRADB, STRAP, STRBP, STRIP2, STRN3, STT3A, STT3B, STUB1, STX10, STX12, STX16, STX19, STX1A, STX2, STX3, STX4, STX5, STX6, STX7, STX8, STXBP1, STXBP2
- STXBP3, STXBP6, STYK1, SUB1, SUCLA2, SUCLG1, SUCLG2, SUDS3, SUGP2, SUGT1, SULF1, SULF2, SULT1A1, SULT1A3, SULT1A4, SULT1B1, SULT1C2, SULT1E1, SULT2B1, SUMF2, SUMO1, SUMO2, SUMO3, SUPT16H, SUPT4H1, SUPT5H, SUPT6H, SURF1, SURF4, SUSD1, SUSD2, SUSD3, SUV39H2, SV2A, SVEP1, SVIL, SVIP, SVOPL, SWAP70, SYAP1, SYCP1, SYF2, SYK, SYMPK, SYNC, SYNCRIP, SYNE1, SYNE2, SYNGR1, SYNGR2
- SYNJ2BP, SYNPO, SYP, SYPL1, SYS1, SYT1, SYT7, SYTL1, SYTL2, SYTL5, SYVN1, TACC1, TACC2, TACSTD2, TAF10, TAF15, TAF1C, TAF6, TAF9B, TAGLN, TAGLN2, TAGLN3, TALDO1, TAMM41, TANC1, TANC2, TANK, TAOK1, TAOK3, TAP1, TAP2, TAPBP, TARBP1, TARDBP, TARS1, TARS3, TAS1R1, TASOR2, TATDN1, TAX1BP1, TAX1BP3, TBATA, TBC1D1, TBC1D10A, TBC1D10B, TBC1D10C, TBC1D12, TBC1D15, TBC1D17, TBC1D2
- TBC1D24, TBC1D4, TBC1D8B, TBC1D9B, TBCA, TBCB, TBCC, TBCD, TBCE, TBK1, TBL1XR1, TBL2, TBL3, TBPL1, TBRG4, TBX6, TBXAS1, TC2N, TCAF1, TCEA1, TCERG1, TCF20, TCF21, TCHH, TCIRG1, TCOF1, TCP1, TCP11L1, TDRD3, TECR, TECTA, TEKT4, TELO2, TENM1, TENM2, TENM3, TENM4, TEP1, TERF2IP, TES, TESC, TET2, TEX10, TEX15, TF, TFAM, TFAP4, TFB2M, TFCP2, TFEB
- TFG, TFPI, TFPI2, TFR2, TFRC, TG, TGFA, TGFB1, TGFB1I1, TGFB2, TGFB3, TGFBI, TGFBR1, TGFBR2, TGFBR3, TGFBRAP1, TGIF1, TGM1, TGM2, TGM3, TGM5, TGM6, TGOLN2, THADA, THAP5, THBD, THBS1, THBS2, THBS3, THBS4, THEM6, THEMIS, THG1L, THNSL2, THOC1, THOC2, THOC3, THOC5, THOC6, THOC7, THOP1, THRAP3, THRB, THSD4, THSD7A, THTPA, THUMPD2, THUMPD3, THY1, THYN1
- TIAL1, TIAM2, TICAM2, TIFA, TIGAR, TIGD1, TIMM13, TIMM23, TIMM44, TIMM50, TIMM8A, TIMM8B, TIMM9, TIMP1, TIMP2, TIMP3, TIMP4, TINAGL1, TIPRL, TJP1, TJP2, TJP3, TK1, TKFC, TKT, TLE3, TLE4, TLK2, TLL1, TLL2, TLN1, TLN2, TLNRD1, TLR2, TLR3, TM4SF1, TM4SF20, TM7SF2, TM7SF3, TM9SF1, TM9SF2, TM9SF3, TM9SF4, TMA16, TMA7, TMBIM1, TMC4, TMC5, TMC6, TMC7
- TMC8, TMCC1, TMCO1, TMED1, TMED10, TMED2, TMED3, TMED4, TMED5, TMED7, TMED9, TMEM100, TMEM106B, TMEM109, TMEM11, TMEM119, TMEM120A, TMEM126A, TMEM127, TMEM128, TMEM132D, TMEM138, TMEM147, TMEM14C, TMEM163, TMEM165, TMEM167A, TMEM168, TMEM171, TMEM179B, TMEM184A, TMEM192, TMEM200A, TMEM200C, TMEM205, TMEM209, TMEM214, TMEM222, TMEM230, TMEM237, TMEM238, TMEM243, TMEM245, TMEM256, TMEM258, TMEM263, TMEM30A, TMEM30B, TMEM33, TMEM38A
- TMEM41A, TMEM41B, TMEM43, TMEM45B, TMEM47, TMEM50A, TMEM50B, TMEM51, TMEM54, TMEM59, TMEM63A, TMEM63B, TMEM65, TMEM68, TMEM70, TMEM87A, TMEM87B, TMEM9, TMEM92, TMEM97, TMEM9B, TMF1, TMIGD2, TMLHE, TMOD2, TMOD3, TMPO, TMPRSS2, TMPRSS4, TMPRSS7, TMSB10, TMSB4X, TMT1A, TMT1B, TMTC1, TMUB1, TMX1, TMX2, TMX3, TNC, TNFAIP2, TNFAIP3, TNFAIP6, TNFAIP8, TNFAIP8L1, TNFRSF10A, TNFRSF10B, TNFRSF10D, TNFRSF11B, TNFRSF12A
- TNFRSF17, TNFRSF1A, TNFRSF1B, TNFRSF21, TNFRSF6B, TNFSF10, TNFSF13, TNIK, TNIP1, TNK1, TNKS1BP1, TNNC1, TNNC2, TNNI3, TNNT3, TNPO1, TNPO2, TNPO3, TNS3, TNS4, TNXB, TOE1, TOGARAM1, TOGARAM2, TOLLIP, TOM1, TOM1L1, TOM1L2, TOMM20, TOMM22, TOMM34, TOMM40, TOMM5, TOMM6, TOMM7, TOMM70, TOP1, TOP1MT, TOP2A, TOP2B, TOP3A, TOPORS, TOR1A, TOR1AIP1, TOR1AIP2, TOR1B, TOR2A, TOR3A, TOR4A, TP53
- TP53BP1, TP53I3, TP53RK, TPBG, TPCN1, TPD52, TPD52L1, TPD52L2, TPH2, TPI1, TPK1, TPM1, TPM2, TPM3, TPM4, TPMT, TPP1, TPP2, TPPP, TPPP2, TPPP3, TPR, TPRA1, TPRKB, TPRN, TPST1, TPT1, TRA2A, TRA2B, TRABD, TRABD2A, TRADD, TRAF2, TRAF4, TRAF7, TRAM1, TRAP1, TRAPPC1, TRAPPC11, TRAPPC2, TRAPPC2L, TRAPPC3, TRAPPC4, TRAPPC5, TRAPPC6B, TRAPPC8, TRAT1, TREH, TRHDE, TRIB1
- TRIL, TRIM14, TRIM15, TRIM16, TRIM21, TRIM22, TRIM23, TRIM25, TRIM26, TRIM28, TRIM3, TRIM32, TRIM33, TRIM40, TRIM47, TRIM56, TRIM72, TRIM75, TRIO, TRIOBP, TRIP10, TRIP11, TRIP12, TRIP13, TRIP6, TRMT1, TRMT11, TRMT112, TRMT1L, TRMT6, TRMT61A, TRNT1, TROAP, TRPC1, TRPC4AP, TRPM3, TRPM4, TRPT1, TRPV2, TRPV4, TRPV5, TRRAP, TSBP1, TSC22D1, TSFM, TSG101, TSGA10, TSGA13, TSKU, TSN
- TSNAX, TSPAN1, TSPAN10, TSPAN11, TSPAN13, TSPAN14, TSPAN15, TSPAN3, TSPAN32, TSPAN33, TSPAN4, TSPAN5, TSPAN6, TSPAN7, TSPAN8, TSPAN9, TSPO, TSPY1, TSPY10, TSPY3, TSPYL5, TSR1, TST, TSTD1, TTC1, TTC13, TTC27, TTC29, TTC3, TTC31, TTC33, TTC38, TTC39B, TTC39C, TTC41P, TTC5, TTC7A, TTC7B, TTC9, TTC9C, TTF1, TTI1, TTI2, TTK, TTL, TTLL12, TTLL4, TTN, TTR, TTYH1
- TTYH2, TTYH3, TUBA1A, TUBA1B, TUBA1C, TUBA3C, TUBA3D, TUBA3E, TUBA4A, TUBA8, TUBAL3, TUBB, TUBB1, TUBB2A, TUBB2B, TUBB3, TUBB4A, TUBB4B, TUBB6, TUBB8, TUBG1, TUBGCP2, TUBGCP3, TUFM, TULP3, TUSC2, TUT4, TWF1, TWF2, TXLNA, TXLNG, TXN, TXNDC12, TXNDC17, TXNDC5, TXNIP, TXNL1, TXNL4B, TXNRD1, TYK2, TYMP, TYMS, TYRO3, TYROBP, TYRP1, TYW1B, U2AF1, U2AF1L4, U2AF2, U2SURP
- UACA, UAP1, UAP1L1, UBA1, UBA2, UBA3, UBA5, UBA52, UBA6, UBA7, UBAC1, UBAC2, UBAP2, UBAP2L, UBASH3A, UBASH3B, UBB, UBC, UBE2A, UBE2C, UBE2D1, UBE2D2, UBE2D3, UBE2G1, UBE2G2, UBE2H, UBE2I, UBE2J1, UBE2K, UBE2L3, UBE2L6, UBE2M, UBE2N, UBE2NL, UBE2O, UBE2R2, UBE2S, UBE2T, UBE2V1, UBE2V2, UBE2Z, UBE3A, UBE3B, UBE3C, UBE4A, UBE4B, UBL3, UBL4A, UBL5, UBL7
- UBP1, UBQLN1, UBQLN2, UBR1, UBR2, UBR4, UBR5, UBTD1, UBTD2, UBTF, UBTFL1, UBXN1, UBXN4, UBXN6, UBXN7, UCHL1, UCHL3, UCHL5, UCK2, UCN3, UEVLD, UFC1, UFD1, UFL1, UFM1, UGCG, UGDH, UGGT1, UGP2, UGT1A6, UHRF1, ULBP1, ULBP2, ULBP3, ULK3, UMOD, UMPS, UNC119B, UNC13C, UNC13D, UNC45A, UNC5A, UNC5CL, UNC80, UNC93B1, UPF1, UPF2, UPK1A, UPK1B, UPK2
- UPK3A, UPK3BL1, UPP1, UQCC1, UQCR10, UQCR11, UQCRB, UQCRC1, UQCRC2, UQCRFS1, UQCRFS1P1, UQCRH, UQCRQ, URB1, URB2, URM1, UROC1, UROD, USH1C, USH2A, USO1, USP10, USP11, USP14, USP15, USP17L3, USP19, USP24, USP25, USP31, USP32, USP34, USP39, USP46, USP5, USP6NL, USP7, USP8, USP9X, USP9Y, UTP14C, UTP15, UTP18, UTP20, UTP23, UTP3, UTP4, UTRN, UTS2B, UVRAG
- UXS1, UXT, VAC14, VAMP2, VAMP3, VAMP4, VAMP5, VAMP7, VAMP8, VANGL1, VAPA, VAPB, VARS1, VASH1, VASN, VASP, VAT1, VAV1, VAV2, VBP1, VCAM1, VCAN, VCL, VCP, VCPKMT, VDAC1, VDAC2, VDAC3, VGF, VIL1, VILL, VIM, VIT, VKORC1, VKORC1L1, VLDLR, VMA21, VMP1, VNN1, VPS11, VPS13A, VPS13C, VPS16, VPS18, VPS25, VPS26A, VPS26B, VPS28, VPS29, VPS33A
- VPS33B, VPS35, VPS35L, VPS36, VPS37A, VPS37B, VPS37C, VPS37D, VPS41, VPS45, VPS4A, VPS4B, VPS50, VPS51, VPS52, VPS53, VPS8, VPS9D1, VRK1, VSNL1, VTA1, VTCN1, VTI1A, VTI1B, VTN, VWA1, VWA2, VWA3A, VWA5A, VWF, WARS1, WASF1, WASF2, WASHC2A, WASHC2C, WASHC4, WASHC5, WASL, WBP11, WBP1L, WBP2, WDFY1, WDFY3, WDFY4, WDHD1, WDR1, WDR11, WDR12, WDR18, WDR19
- WDR20, WDR26, WDR36, WDR37, WDR4, WDR41, WDR43, WDR45, WDR45B, WDR48, WDR6, WDR7, WDR72, WDR74, WDR75, WDR77, WDR81, WDR82, WDR87, WDR90, WDR91, WEE1, WFDC1, WFS1, WIPF2, WLS, WNK1, WNK2, WNT1, WNT16, WNT5A, WNT5B, WNT6, WNT7A, WRAP73, WTAP, WWC2, WWP1, WWP2, XAB2, XAGE1B, XDH, XIRP2, XPNPEP1, XPNPEP2, XPNPEP3, XPO1, XPO4, XPO5, XPO6
- XPO7, XPOT, XPR1, XRCC5, XRCC6, XRN2, XYLB, YARS1, YARS2, YBX1, YBX2, YBX3, YES1, YIF1A, YIF1B, YIPF3, YIPF4, YIPF5, YIPF6, YKT6, YLPM1, YOD1, YPEL5, YRDC, YTHDC2, YTHDF1, YTHDF2, YTHDF3, YWHAB, YWHAE, YWHAG, YWHAH, YWHAQ, YWHAZ, ZAP70, ZBED6, ZBTB11, ZBTB37, ZBTB4, ZBTB8OS, ZC3H11A, ZC3H15, ZC3H18, ZC3HAV1, ZC3HAV1L, ZCCHC3, ZCCHC8, ZDBF2, ZDHHC1, ZDHHC14
- ZDHHC20, ZDHHC23, ZDHHC5, ZDHHC9, ZFAND1, ZFAND4, ZFC3H1, ZFP36L1, ZFPL1, ZFR, ZFYVE16, ZG16B, ZGRF1, ZMPSTE24, ZMYM2, ZMYM6, ZMYND8, ZNF131, ZNF169, ZNF185, ZNF19, ZNF207, ZNF214, ZNF225, ZNF226, ZNF25, ZNF292, ZNF326, ZNF407, ZNF462, ZNF480, ZNF512, ZNF536, ZNF540, ZNF608, ZNF622, ZNF625, ZNF644, ZNF687, ZNFX1, ZNRD2, ZNRF2, ZPR1, ZRANB1, ZRANB3, ZSCAN16, ZSCAN26, ZSWIM9, ZW10, ZWILCH
- ZYX, ZZEF1